Pathway figure: The schematic representation of the canonical Pal/Rim pathway
Paper: Environmental pH modulates transcriptomic responses in the fungus Fusarium sp. associated with KSHB Euwallacea sp. near fornicatus. Diana Sánchez-Rangel, et al. BMC Genomics. 2018;19:721. PMC6167834, F5
Automatic matches of the figure's words to Homo sapiens gene names (unchecked): CHMP3, TTR, VPS4A, VPS36

Caption: The schematic representation of the canonical Pal/Rim pathway. Differentially expressed Fusarium sp. associated with KSBH genes which were identified after comparing the evaluated conditions (pH 5.0, pH 6.0, and pH 7.0) and which are involved in this signaling pathway, are represented in the figure. The left panel shows the expression profiles from each of these nr-unigenes. These expression profiles are represented as transcripts per million (TPM). This figure was modified from []. Please note that since transcript levels calculated for each unigenes are different, the Y axis at the left of the bar graphs was scaled to the values of a particular profile
